Glycosaminoglycan degradation in an unnamed organism
Subsystem of iRhto1108C (BioModels MODEL2408140001), a genome-scale metabolic model of an unnamed organism. It holds 2 reactions and 1 gene.
The model assigns no subsystems; reactions are grouped by the KEGG pathway of their KEGG reaction, so a group may be only a fragment of its pathway.

- (Gal)1 (GlcNAc)2 (S)2 + H2O <-> (Gal)1 (GlcNAc)2 (S)1 + 2 H+ + sulphate in the endoplasmic reticulum. N-acetylglucosamine-6-sulfatase (EC 3.1.6.14), encoded by rt5121.
- (GlcA)1 (GlcNAc)1 (S)1 + H2O <-> (GlcA)1 (GlcNAc)1 + 2 H+ + sulphate in the endoplasmic reticulum. N-acetylglucosamine-6-sulfatase (EC 3.1.6.14), encoded by rt5121.